Reaction: D-mannose + a (1,6)-alpha-D-mannan oligosaccharide = S. cerevisiae mannan fragment with alpha(1,2)-mannosyl side branch + H2O
Not balanced or not checked.

The same reaction in each source database:
- MetaCyc: S. cerevisiae mannan fragment with alpha(1,2)-mannosyl side branch + H2O => a (1,6)-alpha-D-mannan oligosaccharide + D-mannopyranose

Names: alpha-mannosidase
EC numbers: 3.2.1.24 (alpha-mannosidase)
Source identifiers: MetaCyc RXN-23721
MetaNetX MNXR200231
